EC 2.3.1.41, beta-ketoacyl-acyl-carrier-protein synthase I (SABIO-RK enzyme)
Other names: acyl-[acyl-carrier protein]:malonyl-[acyl-carrier protein] C-acyltransferase (decarboxylating); beta-ketoacyl-ACP synthase I; beta-ketoacyl synthetase; beta-ketoacyl-ACP synthetase; beta-ketoacyl-acyl carrier protein synthetase; beta-ketoacyl-[acyl carrier protein] synthase; beta-ketoacylsynthase; condensing enzyme; 3-ketoacyl-acyl carrier protein synthase; fatty acid condensing enzyme; acyl-malonyl(acyl-carrier-protein)-condensing enzyme; acyl-malonyl acyl carrier protein-condensing enzyme; beta-ketoacyl acyl carrier protein synthase; 3-oxoacyl-[acyl-carrier-protein] synthase; 3-oxoacyl:ACP synthase I; KASI; KAS I; FabF1; FabB; acyl-[acyl-carrier-protein]:malonyl-[acyl-carrier-protein] C-acyltransferase (decarboxylating)
Class: Transferases > Acyltransferases > Acyltransferases

Reactions measured:
- Acetyl-CoA + Holo-[acyl-carrier protein] <-> Coenzyme A + Acetyl-[acyl-carrier protein]
- Acyl-[acyl-carrier protein] + Malonyl-[acyl-carrier protein] <-> CO2 + Holo-[acyl-carrier protein] + 3-Oxoacyl-[acyl-carrier protein]
- Malonyl-[acyl-carrier protein] + Acetyl-[acyl-carrier protein] <-> CO2 + Holo-[acyl-carrier protein] + Acetoacetyl-[acp]
- Malonyl-[acyl-carrier protein] + Dodecanoyl-[acyl-carrier protein] <-> CO2 + Holo-[acyl-carrier protein] + 3-Oxotetradecanoyl-[acp]
- Malonyl-[acyl-carrier protein] + Butyryl-[acp] <-> CO2 + Holo-[acyl-carrier protein] + 3-Oxohexanoyl-[acp]
- Malonyl-[acyl-carrier protein] + Hexanoyl-[acp] <-> CO2 + Holo-[acyl-carrier protein] + 3-Oxooctanoyl-[acp]
- Malonyl-[acyl-carrier protein] + Octanoyl-[acp] <-> CO2 + Holo-[acyl-carrier protein] + 3-Oxodecanoyl-[acp]
- Malonyl-[acyl-carrier protein] + Decanoyl-[acp] <-> CO2 + Holo-[acyl-carrier protein] + 3-Oxododecanoyl-[acp]
- Malonyl-[acyl-carrier protein] + Tetradecanoyl-[acp] <-> CO2 + Holo-[acyl-carrier protein] + 3-Oxohexadecanoyl-[acp]
- Malonyl-[acyl-carrier protein] + Hexadecanoyl-[acp] <-> CO2 + Holo-[acyl-carrier protein] + 3-Oxooctadecanoyl-[acp]
- Malonyl-[acyl-carrier protein] + Eicosanoyl-[acp] <-> CO2 + Holo-[acyl-carrier protein] + 3-Oxodocosanoyl-[acp]
- Malonyl-[acyl-carrier protein] + cis-3-Decenoyl-[acyl-carrier protein] <-> CO2 + Holo-[acyl-carrier protein] + 3-Oxo-dodecenoyl-[acyl-carrier protein]
- Malonyl-[acyl-carrier protein] + Palmitoleyl-[acyl-carrier protein] <-> CO2 + Holo-[acyl-carrier protein] + 3-Oxo-oleoyl-[acyl-carrier protein]